Pathway figure: Diversifying Isoprenoid Platforms via Atypical Carbon Substrates and Non-model Microorganisms
Paper: Diversifying Isoprenoid Platforms via Atypical Carbon Substrates and Non-model Microorganisms. David N. Carruthers, et al. Front Microbiol. 2021;12:791089. PMC8677530, F1

Caption: A depiction of isoprenoid synthesis through the core 6 enzyme MVA and 7 enzyme MEP pathways. Also depicted are the newly discovered archaeal branches from the MVA pathway. The thermoarchaeal-type branch begins with mevalonic acid whereas the archaeal and haloarchaeal-type branches stem from MVAP. Typically, isoprenoids are synthesized by acetyl-CoA, pyruvate, and G3P, however IPP and DMAPP can also be synthesized from C5 alcohols, D-ribulose or D-ribulose-5-phosphate, and a synthetic route in which HMG-CoA is ultimately converted to prenol. AibAB, 3-methylglutaconyl-coenzyme decarboxylase; AtoB, acetyl-CoA acetyltransferase; BMD, bisphosphomevalonate decarboxylase; cbjALD, 3-methylcrotonyl-CoA reductase; DXR, 1-deoxy-D-xylulose 5-phosphate reductase; DXS, 1-deoxy-D-xylulose 5-phosphate synthase; HMGR, 3-hydroxy-3-methylglutaryl-CoA reductase; HMGS, 3-hydroxy-3-methylglutaryl-CoA synthase; IDI, isopentenyl diphosphate isomerase; IPK, isopentenyl phosphate kinase; IspD, 2-C-methyl-D-erythritol 4-phosphate cytidylyltransferase; IspE, 4-diphosphocytidyl-2-C-methyl-D-erythritol kinase; IspF, 2-C-methyl-D-erythritol 2,4-cyclodiphosphate synthase; IspG, 4-hydroxy-3-methylbut-2-enyl diphosphate synthase; IspH, 4-hydroxy-3-methylbut-2-enyl diphosphate reductase; LiuC, 3-hydroxy-3-methylglutaryl CoA dehydratase; M3K, Mevalonate 3-kinase; M3P5K, Mevalonate 2-phosphate-kinase; nDXP, 1-deoxyxylulose-5-phosphate synthase; PMD, phosphomevalonate decarboxylase; PMK, phosphomevalonate kinase; tAHMP, anhydromevalonate diphosphate decarboxylase; ThiM, hydroxyethylthiazole kinase; XK, xylulose kinase; YahK, aldehyde reductase.
